# A0A338P6S5
Organism: Mus musculus

Receptors in cell-cell communication lists:
Mpl (Thrombopoietin receptor): listed by OmniPath ligrecextra; stimulation; PMID 10495959, 9766811, 11784712, 8521814, 23331499, 7543416, 37633268, 9252374